Possible Homo sapiens genes, matched automatically to the figure's text: AS3MT, MMD

Caption: Inorganic arsenic metabolism pathway as proposed by Challenger, 1947. Inorganic arsenic metabolism occurs in the liver, by a series of oxidative methylation and reduction steps. Methylation occurs using the arsenic-3-methyltransferase (AS3MT) enzyme, and methyl donor S-adenosylmethionine (SAM).
Paper: Arsenic Exposure and Breast Cancer Risk: A Re-Evaluation of the Literature. Katherine Pullella, et al. Nutrients. 2020 Nov;12(11):3305. PMC7694128, F1
Pathway figure: Inorganic arsenic metabolism pathway as proposed by Challenger, 1947
